# The Probable Protein Translocating Porphyromonas gingivalis Porin (PorT) Family (TC 1.B.44)

Transporter Classification Database family. Class 1: Channels/Pores; subclass 1.B: β-Barrel Porins. Superfamily: Outer Membrane Pore-forming Protein I (OMPP-I) Superfamily. 29 transport systems.

1.B.44.1.1  The putative PorT porin (Sato et al., 2005)
Example: PorT of Porphyromonas gingivalis (BAA36600) [Bacteriodetes]
Substrates: protein polypeptide chain
Protein: Q9ZNF9 - PorT protein - Porphyromonas gingivalis (Bacteroides gingivalis) - Apical cell membrane / Multi-pass membrane protein
PMIDs: 15634642, 12949112

1.B.44.1.2  Putative porin
Example: Putative porin of Prevotella buccae [Bacteroidetes]
Substrates: molecule
Protein: E6K3Q6 - PorT family protein translocating porin - Prevotella buccae ATCC 33574

1.B.44.1.3  Putative porin
Example: Putative porin of Cytophaga hutschinsonii [Bacteroidetes]
Substrates: molecule
Protein: Q11RK4 - PorT-related protein - Cytophaga hutchinsonii (strain ATCC 33406 / NCIMB 9469)

1.B.44.1.4  Putative porin
Example: Putative porin of Chryseobacterium gleum [Bacteroidetes]
Substrates: molecule
Protein: D7W6H0 - PorT family protein translocating porin - Chryseobacterium gleum ATCC 35910

1.B.44.1.5  PorT homologue of 276 aas
Example: PorT homologue of Sphingobacterium spiritivorum [Bacteroidetes]
Substrates: protein polypeptide chain
Protein: D7VKN7 - Uncharacterized protein - Sphingobacterium spiritivorum ATCC 33861 - 1 TMS

1.B.44.2.1  Putative porin
Example: Putative porin on Flavobacterium johnsoniae [Bacteroidetes]
Substrates: molecule
Protein: FJOH_RS00695 (A5FNR0) - Putative uncharacterized protein - Flavobacterium johnsoniae (strain ATCC 17061 / DSM 2064 / UW101) - 1 TMS

1.B.44.2.2  Putative porin of 229 aas and 10 putative beta strands.
Example: PP of Riemerella anatipestifer [Bacteroidetes]
Substrates: molecule
Protein: E4T8W9 - Uncharacterized protein - Riemerella anatipestifer (strain ATCC 11845 / DSM 15868 / JCM 9532 / NCTC 11014)

1.B.44.2.3  Uncharacterized protein of 207 aas
Example: UP of Nonlabens dokdonensis (Donghaeana dokdonensis) [Bacteroidetes]
Protein: L7WBF8 - Uncharacterized protein - Nonlabens dokdonensis (strain DSM 17205 / KCTC 12402 / DSW-6) - 1 TMS

1.B.44.2.4  Uncharacterized protein of 256 aas
Example: UP of Fibrobacter succinogenes [Fibrobacteres]
Protein: C9RKW7 - Uncharacterized protein - Fibrobacter succinogenes (strain ATCC 19169 / S85) - 3 TMS

1.B.44.2.5  Uncharacterized protein of 210 aas
Example: UP of Paludibacter propionicigenes [Bacteroidetes]
Protein: E4T7W1 - Uncharacterized protein - Paludibacter propionicigenes (strain DSM 17365 / JCM 13257 / WB4) - 2 TMS

1.B.44.2.6  Uncharacterized protein of 194 aas
Example: UP of Belliella baltica [Bacteroidetes]
Protein: I3Z165 - Uncharacterized protein - Belliella baltica (strain DSM 15883 / CIP 108006 / LMG 21964 / BA134) - 2 TMS

1.B.44.2.7  Uncharacterized protein of 194 aas
Example: UP of Leadbetterella byssophila [Bcteroidetes]
Protein: E4RW78 - Uncharacterized protein - Leadbetterella byssophila (strain DSM 17132 / KACC 11308 / 4M15) - 1 TMS

1.B.44.2.8  Uncharacterized protein of 227 aas
Example: UP of Haliscomenobacter hydrossis [Bacteroidetes]
Protein: F4L5T8 - Uncharacterized protein - Haliscomenobacter hydrossis (strain ATCC 27775 / DSM 1100 / LMG 10767 / O) - 3 TMS

1.B.44.2.9  Uncharacterized protein of 218 aas
Example: UP of Alistipes finegoldii [Bacteroidetes]
Protein: I3YP34 - Uncharacterized protein - Alistipes finegoldii (strain DSM 17242 / JCM 16770 / AHN 2437 / CCUG 46020 / CIP 107999)

1.B.44.2.10  Uncharacterized protein of 212 aas
Example: UP of Marivirga tractuosa (Microscilla tractuosa) (Flexibacter tractuosus) [Bacteroidetes]
Protein: E4TMJ4 - Uncharacterized protein - Marivirga tractuosa (strain ATCC 23168 / DSM 4126 / NBRC 15989 / NCIMB 1408 / VKM B-1430 / H-43) (Microscilla tractuosa) - 1 TMS

1.B.44.2.11  Uncharacterized protein of 202 aas
Example: UP of Bacteroides salanitronis [Bacteroidetes]
Protein: F0R8C3 - Uncharacterized protein - Bacteroides salanitronis (strain DSM 18170 / JCM 13567 / BL78) - 1 TMS

1.B.44.2.12  Uncharacterized protein of 228 aas
Example: UP of Haliangium ochraceum [Proteobacteria]
Protein: D0LVA6 - Uncharacterized protein - Haliangium ochraceum (strain DSM 14365 / JCM 11303 / SMP-2) - 1 TMS

1.B.44.2.13  Uncharacterized protein of 301 aas
Example: UP of Salinibacter ruber [Bactereoidetes]
Protein: D5H639 - Uncharacterized protein - Salinibacter ruber (strain M8) - 1 TMS

1.B.44.2.14  Uncharacterized protein of 193 aas
Example: UP of Bdellovibrio bacteriovorus [Proteobacteria]
Protein: K7ZDZ7 - Uncharacterized protein - Bdellovibrio bacteriovorus str. Tiberius - 1 TMS

1.B.44.2.15  Uncharacterized protein of 243 aas
Example: UP of Porphyromonas gingivalis [Bacteroidetes]
Protein: B2RMB0 - Putative uncharacterized protein - Porphyromonas gingivalis (strain ATCC 33277 / DSM 20709 / JCM 12257)

1.B.44.2.16  Uncharacterized protein of 211 aas.
Example: UP of Rhodothermus marinus (Rhodothermus obamensis) [Bacteroidetes]
Protein: D0MDF9 - Uncharacterized protein - Rhodothermus marinus (strain ATCC 43812 / DSM 4252 / R-10) - 1 TMS

1.B.44.2.17  Uncharacterized protein of 218 aas
Example: UP of Aliivibrio salmonicida (Vibrio salmonicida) [Proteobacteria]
Protein: B6EQY0 - Putative exported protein - Aliivibrio salmonicida (strain LFI1238)

1.B.44.2.18  Putative porin of 224 aas
Example: UP of Spirosoma linguale [Bacteroidetes]
Substrates: molecule
Protein: D2QF92 - Uncharacterized protein - Spirosoma linguale (strain ATCC 33905 / DSM 74 / LMG 10896) - 1 TMS

1.B.44.2.19  
Protein: QUR45301.1

1.B.44.2.20  
Protein: OIQ36595.1

1.B.44.2.21  
Protein: OIQ28498.1

1.B.44.2.22  
Protein: OIQ30267.1

1.B.44.2.23  
Protein: OIQ21545.1

1.B.44.2.24  
Substrates: molecule
Protein: ABC43617.1